Curated chemical-gene interactions, Comparative Toxicogenomics Database
Organism: Culex quinquefasciatus

Interactions in context:
- the compound binds to and results in increased activity of OR136 protein (PMID 29920544)

Compound: lilial (MeSH C038018)
